Pathway figure: Mechanisms Underlying Influence of Bioelectricity in Development
Paper: Mechanisms Underlying Influence of Bioelectricity in Development. Laura Faith George, et al. Front Cell Dev Biol. 2022;10:772230. PMC8883286, F2

Caption: Roles of ion channels in cell death regulation. In the ER Reduction of calcium by blockage of SERCA or increased activity of the receptors RyR and IP3R can lead to loss of chaperone function triggering the unfolded protein response pathway, caspase activation, and ultimately cell death (A). In the mitochondria, increased levels of calcium lead to activation of the permeability transition pore (PTP) which can cause leakage of cytochrome C and ultimately cause cell death (B). Chloride and sodium both regulate cell death by regulating cell volume. Extreme imbalance of chloride or sodium levels leads to cell shrinkage or volume increase and rupture, and both cause cell death (C).
